Pathway: pyridoxal 5'-phosphate salvage
Organism: Bacteroides fragilis (strain ATCC 25285 / DSM 2151 / CCUG 4856 / JCM 11019 / LMG 10263 / NCTC 9343 / Onslow / VPI 2553 / EN-2)

Class: Cofactor metabolism

Sub-pathway: pyridoxal 5'-phosphate from pyridoxamine 5'-phosphate
Step 1 of 1: Pyridoxine/pyridoxamine 5'-phosphate oxidase, gene pdxH (BF1385), UniProt Q5LFJ5, EC 1.4.3.5
  pyridoxamine 5'-phosphate + O2 + H2O = pyridoxal 5'-phosphate + H2O2 + NH4(+) [RHEA:15817]
  pyridoxine 5'-phosphate + O2 = pyridoxal 5'-phosphate + H2O2 [RHEA:15149]
  Cofactors: FMN
  Function: Catalyzes the oxidation of either pyridoxine 5'-phosphate (PNP) or pyridoxamine 5'-phosphate (PMP) into pyridoxal 5'-phosphate (PLP).
  Evidence for the pathway: by sequence model

Sub-pathway: pyridoxal 5'-phosphate from pyridoxine 5'-phosphate
Step 1 of 1: Pyridoxine/pyridoxamine 5'-phosphate oxidase, gene pdxH (BF1385), UniProt Q5LFJ5, EC 1.4.3.5
  pyridoxamine 5'-phosphate + O2 + H2O = pyridoxal 5'-phosphate + H2O2 + NH4(+) [RHEA:15817]
  pyridoxine 5'-phosphate + O2 = pyridoxal 5'-phosphate + H2O2 [RHEA:15149]
  Cofactors: FMN
  Evidence for the pathway: by sequence model
